3 reactions in ModelSEED biochemistry, ordered through shared intermediates.

1. ethanol:NAD+ oxidoreductase (rxn00543): NAD + Ethanol <=> NADH + H+ + Acetaldehyde. EC 1.1.1.1, 1.1.1.71; dG'0 4.6 +/- 2.1 kcal/mol (openTECR)
2. Acetaldehyde:NAD+ oxidoreductase (rxn00506): H2O + NAD + Acetaldehyde => NADH + Acetate + 2 H+. EC 1.2.1.3, 1.2.1.5; dG'0 -9.8 +/- 0.4 kcal/mol (eQuilibrator)
3. Acetate:CoA ligase (AMP-forming) (rxn00175): ATP + CoA + Acetate <=> PPi + AMP + Acetyl-CoA. EC 6.2.1.1; dG'0 -1.4 +/- 0.5 kcal/mol (openTECR)

These steps belong to the MetaCyc pathway ethanol degradation II.
Classes: Ethanol Degradation; Alcohol Degradation; Degradation/Utilization/Assimilation
Contains: acetaldehyde biosynthesis I; acetate conversion to acetyl-CoA